Curated chemical-gene interactions, Comparative Toxicogenomics Database
Organism: Didelphis virginiana

Interactions in context:
- the compound inhibits the reaction [Cisplatin results in increased expression of BAX protein] (PMID 16013042)
- the compound inhibits the reaction [Cisplatin results in increased cleavage of and results in increased activity of CASP3 protein] (PMID 16013042)
- the compound inhibits the reaction [Cisplatin affects the localization of CYCS protein] (PMID 16013042)
- the compound inhibits the reaction [Cisplatin results in increased phosphorylation of and results in increased activity of MAPK1 protein] (PMID 16013042)
- the compound inhibits the reaction [Cisplatin results in increased phosphorylation of and results in increased activity of MAPK3 protein] (PMID 16013042)

Compound: U 0126 (MeSH C113580)
